microcin C intermediate 3 (cpd47494) in ModelSEED biochemistry

formula C39H60N17O17PS, charge 0, mass 1102.04; SMILES CSCC[C@H](NC=O)C(=O)N[C@@H](CCCNC(N)=[NH2+])C(=O)N[C@H](C(=O)NCC(=O)N[C@@H](CC(N)=O)C(=O)N[C@@H](C)C(=O)NC1CC(=O)N(P(=O)([O-])OC[C@H]2O[C@@H](n3cnc4c(N)ncnc43)[C@H](O)[C@@H]2O)C1=O)[C@@H](C)O; InChIKey ZZHOUBDMESIHBD-VOKCRYGESA-N

MetaCyc CPD-25927

Formed in:
- H+ + microcin C intermediate 4 => H2O + microcin C intermediate 3 (rxn60286)
Consumed in:
- PPi + microcin C intermediate 3 => ATP + microcin C intermediate 2 (rxn59522)